Curated chemical-gene interactions, Comparative Toxicogenomics Database
Organism: Drosophila melanogaster

The compound results in decreased activity of protein:
- MYLK (PMID 17509155)

The compound results in decreased phosphorylation of protein:
- sqh (PMID 17509155)

Compound: ML 7 (MeSH C070571)
